Regulon: yybP-ykoY regulon
Species: Caulobacter sp. K31
Database: RegPrecise 3
Regulator family: RF00080
Regulog: yybP-ykoY - Caulobacterales
Regulator type: RNA regulatory element
Size: 1 genes in 1 operons
Method: comparative genomics reconstruction; positions are relative to the first gene's start codon

Regulated operons:
Operon COG2119
  Element: CCCGCTCACCTTTGG... at -220 (score 45.2)
  COG2119 (Caul_3626): Probable transmembrane protein
